Cd40lg: innate immunity interactions
Curated in InnateDB. Organism: Mus musculus.

EGR1 interacts with Cd40lg (physical association; Cd40lg dna). electrophoretic mobility supershift assay, T cell, T-lymphocyte cell line, PMID 11254715
EGR3 interacts with Cd40lg (physical association; Cd40lg dna). electrophoretic mobility supershift assay, T cell, T-lymphocyte cell line, PMID 11254715
NFATC1 interacts with Cd40lg (physical association; Cd40lg dna). electrophoretic mobility supershift assay, T cell, T-lymphocyte cell line, PMID 11254715
NFATC2 interacts with Cd40lg (physical association; Cd40lg dna). electrophoretic mobility supershift assay, T cell, T-lymphocyte cell line, PMID 11254715
Stat4 interacts with Cd40lg (transcriptional regulation; Cd40lg dna). chromatin immunoprecipitation array, CD4-positive helper T cell, PMID 19710469